# PCLAF
Type: protein
Organism: Homo sapiens
Identifier: Q15004
Protein name: PCNA-associated factor

Curated causal relations that act on it:
1. ATF3 (Cyclic AMP-dependent transcription factor ATF-3) increases the expression of PCLAF by transcriptional regulation (indirect).
  Evidence (PMID 23593430; Homo sapiens): P15(paf) is a direct transcriptional target of atf3